Left side:
- triacetylfusarinine C [N',N'',N'''-triacetylfusarinine C]: CHEBI:60481; formula C39H57FeN6O15, charge 0; SMILES CC(=O)N[C@H]1CCCN2O[Fe-3]3456ON(CCC[C@H](NC(C)=O)C(=O)OCC/C(C)=C\C(=[O+]3)N(CCC[C@H](NC(C)=O)C(=O)OCC/C(C)=C\C2=[O+]4)O5)C(=[O+]6)/C=C(/C)CCOC1=O
- 3 x H2O [water]: CHEBI:15377; formula H2O, charge 0; SMILES O
Right side:
- 3 x N-acetylfusarinine [N-acetylfusarinine(1−)]: CHEBI:232307; formula C13H21N2O6, charge -1; SMILES CC(=O)N[C@@H](CCCN(O)C(=O)/C=C(/C)CCO)C(=O)[O-]
- Fe(3+) [iron(3+)]: CHEBI:29034; formula Fe, charge 3; SMILES [Fe+3]
Reaction SMILES (left to right): CC(=O)N[C@H]1CCCN2O[Fe-3]3456ON(CCC[C@H](NC(C)=O)C(=O)OCC/C(C)=C\C(=[O+]\3)N(CCC[C@H](NC(C)=O)C(=O)OCC/C(C)=C\C2=[O+]4)O5)C(=[O+]\6)/C=C(/C)CCOC1=O.[H]O[H].[H]O[H].[H]O[H]>>CC(=O)N[C@@H](CCCN(O)C(=O)/C=C(/C)CCO)C(=O)[O-].CC(=O)N[C@@H](CCCN(O)C(=O)/C=C(/C)CCO)C(=O)[O-].CC(=O)N[C@@H](CCCN(O)C(=O)/C=C(/C)CCO)C(=O)[O-].[Fe+3]
Status: approved, chemically balanced.

Enzymes curated in Swiss-Prot (1 proteins, 1 organisms):
- Aspergillus fumigatus (strain ATCC MYA-4609 / CBS 101355 / FGSC A1100 / Af293) (Neosartorya fumigata): estB, Siderophore triacetylfusarinine C esterase (Q4WF29; physiological direction left-to-right; experimental; PMID:17586718, PMID:30070018)

Literature: PMID:30070018, PMID:17586718

These participants make up RHEA:82343: triacetylfusarinine C + 3 H2O = 3 N-acetylfusarinine + Fe(3+)
